Caption: Trehalose molecule, synthesis and pathway. (A) Haworth representation of trehalose, a glucose dimer linked by a α,α-1,1 bond. (B) Trehaloneogenesis, the trehalose-forming metabolic pathway. (C) Trehalose involved in trehaloneogenesis and glycolysis. UDP, Uridine diphosphate glucose; iP, inorganic phosphate; TPS, Trehalose 6-phosphate synthase; TPP, Trehalose 6-phosphatase; TREH, Trehalase; GLUT1, Glucose transporter I; HK, Hexokinase; PGM, Phosphoglucomutase; GP, Glycogen phosphorylase; G1P, Glucose 1-phsophate; G6P, glucose 6-phosphate; T6P, trehalose 6-phosphate; HTH, Hypertrehalosemic hormone;TRET1, Trehalose transporter I (Created in https://BioRender.com)
Paper: Understanding the role of trehalose in interactions between Wolbachia and Aedes aegypti
. Benjamin Dupuis, et al. Front Cell Infect Microbiol. 2025;15(NA). PMC11958977, F1
Pathway figure: Trehalose molecule, synthesis and pathway
